5-phospho-D-xylono-1,4-lactonase
Rhea reaction RHEA:52644

Enzyme classification: EC 3.1.1.104, 5-phospho-D-xylono-1,4-lactonase; EC 3.1.1.25, 1,4-lactonase
Equation: D-xylono-1,4-lactone 5-phosphate + H2O = 5-phospho-D-xylonate + H(+)
Left side:
- D-xylono-1,4-lactone 5-phosphate [D-xylono-1,4-lactone-5-phosphate(2−)]: CHEBI:136751; formula C5H7O8P, charge -2; SMILES O=C1O[C@H](COP(=O)([O-])[O-])[C@H](O)[C@H]1O
- H2O [water]: CHEBI:15377; formula H2O, charge 0; SMILES O
Right side:
- 5-phospho-D-xylonate [5-phospho-D-xylonate (3−)]: CHEBI:136749; formula C5H8O9P, charge -3; SMILES O=C([O-])[C@H](O)[C@@H](O)[C@H](O)COP(=O)([O-])[O-]
- H(+) [hydron]: CHEBI:15378; formula H, charge 1; SMILES [H+]
Reaction SMILES (left to right): O=C1O[C@H](COP(=O)([O-])[O-])[C@H](O)[C@H]1O.[H]O[H]>>O=C([O-])[C@H](O)[C@@H](O)[C@H](O)COP(=O)([O-])[O-].[H+]
Status: approved, chemically balanced.
Gene Ontology function: GO:0050490 1,4-lactonase activity
Cross-references: MetaCyc RXN-19752
Specific form of: a 1,4-lactone + H2O = a 4-hydroxyacid + H(+) (RHEA:12745)

Enzymes curated in Swiss-Prot (2 proteins, 2 organisms):
- Mycoplasmopsis agalactiae (strain NCTC 10123 / CIP 59.7 / PG2) (Mycoplasma agalactiae): MAG6390, Phospho-furanose lactonase (A5IZ80; experimental; PMID:24955762)
- Mycoplasmopsis synoviae (strain 53) (Mycoplasma synoviae): MS53_0025, Phospho-furanose lactonase (Q4A724; experimental; PMID:24955762)

Literature: PMID:24955762
